Network: N-Glycan precursor biosynthesis, farnesy-PP to P-Dol
KEGG network element N00675, Homo sapiens
Type: Reference

Definition:
F-PP -- (DHDDS+NUS1) >> DHRSX >> SRD5A3 >> DOLK -> P-Dol

Steps:
1. F-PP (trans, trans-Farnesyl diphosphate) is converted or moved to P-Dol (Dolichyl phosphate) by (DHDDS+NUS1), then DHRSX, then SRD5A3, then DOLK.

Metabolites:
- trans,trans-Farnesyl diphosphate (C00448)
- Dolichyl phosphate (C00110)

Genes:
- DHDDS; dehydrodolichyl diphosphate synthase subunit (GeneID 79947)
- NUS1; NUS1, dehydrodolichyl diphosphate synthase subunit (GeneID 116150)
- DHRSX; dehydrogenase/reductase X-linked (GeneID 207063)
- SRD5A3; steroid 5 alpha-reductase 3 (GeneID 79644)
- DOLK; dolichol kinase (GeneID 22845)

Network maps:
- N-Glycan biosynthesis (nt06015)

Pathways:
- N-Glycan biosynthesis (hsa00510)
- Terpenoid backbone biosynthesis (hsa00900)
